Triptorelin Pamoate
Oryctolagus cuniculus, Comparative Toxicogenomics Database, MeSH D017329

Triptorelin Pamoate results in decreased expression of mRNA:
- PDE5A (PMID 15640438)

Interactions in context:
- Testosterone inhibits the reaction [Triptorelin Pamoate results in decreased expression of PDE5A mRNA] (PMID 15640438)
